Curated chemical-gene interactions, Comparative Toxicogenomics Database (part 6 of 14)
Organism: Mus musculus

- [the compound binds to and results in increased activity of PPARA protein] which results in increased expression of DECR1 mRNA (PMID 19710929)
- [the compound binds to and results in increased activity of PPARA protein] which results in increased expression of DECR2 mRNA (PMID 19710929)
- PPARA protein promotes the reaction [the compound results in increased expression of DECR2 mRNA] (PMID 18467677)
- [the compound binds to and results in increased activity of PPARA protein] which results in increased expression of DEF8 mRNA (PMID 19710929)
- PPARA protein promotes the reaction [the compound results in decreased expression of DEFA-RS10 mRNA] (PMID 17950772)
- [the compound co-treated with PPARA] results in increased expression of DEFB1 mRNA (PMID 20813756)
- PPARA protein promotes the reaction [the compound results in increased expression of DEFB1 mRNA] (PMID 20059764)
- NCF1 protein promotes the reaction [the compound results in decreased expression of DEFB19 mRNA] (PMID 17950772)
- PPARA protein promotes the reaction [the compound results in decreased expression of DEFB19 mRNA] (PMID 17950772)
- [the compound binds to and results in increased activity of PPARA protein] which results in increased expression of DENND2B mRNA (PMID 19710929)
- [the compound binds to and results in increased activity of PPARA protein] which results in decreased expression of DENND3 mRNA (PMID 19710929)
- [the compound binds to and results in increased activity of PPARA protein] which results in decreased expression of DEPDC7 mRNA (PMID 19710929)
- [the compound binds to and results in increased activity of PPARA protein] which results in increased expression of DEPTOR mRNA (PMID 19710929)
- PPARA protein affects the reaction [the compound results in increased expression of DET1 mRNA] (PMID 21318169)
- PPARA protein affects the reaction [the compound results in increased expression of DGAT1 mRNA] (PMID 15777286)
- [the compound binds to and results in increased activity of PPARA protein] which results in increased expression of DGCR8 mRNA (PMID 19710929)
- [the compound binds to and results in increased activity of PPARA protein] which results in increased expression of DGKH mRNA (PMID 19710929)
- [the compound binds to and results in increased activity of PPARA protein] which results in decreased expression of DHRS11 mRNA (PMID 19710929)
- [the compound co-treated with PPARA] results in decreased expression of DHRS7C mRNA (PMID 20813756)
- [the compound binds to and results in increased activity of PPARA protein] which results in decreased expression of DHX57 mRNA (PMID 19710929)
- [the compound binds to and results in increased activity of PPARA protein] which results in increased expression of DHX58 mRNA (PMID 19710929)
- [the compound binds to and results in increased activity of PPARA protein] which results in decreased expression of DMGDH mRNA (PMID 19710929)
- [the compound co-treated with PPARA] results in increased expression of DNAH11 mRNA (PMID 20813756)
- PPARA protein affects the reaction [the compound affects the expression of DNAJA1 mRNA] (PMID 20059764)
- PPARA protein affects the reaction [the compound results in increased expression of DNAJA1 mRNA] (PMID 21318169)
- PPARA protein affects the reaction [the compound results in increased expression of DNAJA2 mRNA] (PMID 21318169)
- PPARA protein affects the reaction [the compound results in increased expression of DNAJB1 mRNA] (PMID 21318169)
- [the compound binds to and results in increased activity of PPARA protein] which results in decreased expression of DNAJB11 mRNA (PMID 19710929)
- PPARA protein affects the reaction [the compound results in decreased expression of DNAJB11 mRNA] (PMID 21318169)
- PPARA protein affects the reaction [the compound results in increased expression of DNAJB12 mRNA] (PMID 21318169)
- PPARA protein affects the reaction [the compound results in increased expression of DNAJB4 mRNA] (PMID 21318169)
- [the compound binds to and results in increased activity of PPARA protein] which results in decreased expression of DNAJB5 mRNA (PMID 19710929)
- PPARA protein affects the reaction [the compound results in decreased expression of DNAJB5 mRNA] (PMID 21318169)
- PPARA protein affects the reaction [the compound results in decreased expression of DNAJC1 mRNA] (PMID 21318169)
- [the compound binds to and results in increased activity of PPARA protein] which results in decreased expression of DNAJC10 mRNA (PMID 19710929)
- [the compound binds to and results in increased activity of PPARA protein] which results in decreased expression of DNAJC12 mRNA (PMID 19710929)
- PPARA protein affects the reaction [the compound results in decreased expression of DNAJC12 mRNA] (PMID 21318169)
- PPARA protein affects the reaction [the compound results in increased expression of DNAJC15 mRNA] (PMID 21318169)
- [the compound binds to and results in increased activity of PPARA protein] which results in increased expression of DNAJC16 mRNA (PMID 19710929)
- PPARA protein affects the reaction [the compound results in decreased expression of DNAJC19 mRNA] (PMID 21318169)
- PPARA protein affects the reaction [the compound results in decreased expression of DNAJC25 mRNA] (PMID 21318169)
- [the compound binds to and results in increased activity of PPARA protein] which results in decreased expression of DNAJC30 mRNA (PMID 19710929)
- [the compound binds to and results in increased activity of PPARA protein] which results in increased expression of DNAJC5B mRNA (PMID 19710929)
- PPARA protein affects the reaction [the compound results in increased expression of DNAJC9 mRNA] (PMID 21318169)
- [the compound binds to and results in increased activity of PPARA protein] which results in decreased expression of DNASE2B mRNA (PMID 19710929)
- [the compound binds to and results in increased activity of PPARA protein] which results in increased expression of DNMBP mRNA (PMID 19710929)
- [the compound binds to and results in increased activity of PPARA protein] which results in increased expression of DNMT3A mRNA (PMID 19710929)
- [the compound binds to and results in increased activity of PPARA protein] which results in increased expression of DOCK5 mRNA (PMID 19710929)
- [the compound binds to and results in increased activity of PPARA protein] which results in decreased expression of DOK2 mRNA (PMID 19710929)
- [the compound binds to and results in increased activity of PPARA protein] which results in decreased expression of DONSON mRNA (PMID 19710929)
- [the compound binds to and results in increased activity of PPARA protein] which results in increased expression of DOP1B mRNA (PMID 19710929)
- [the compound binds to and results in increased activity of PPARA protein] which results in increased expression of DOT1L mRNA (PMID 19710929)
- [the compound binds to and results in increased activity of PPARA protein] which results in decreased expression of DPH7 mRNA (PMID 19710929)
- [the compound binds to and results in increased activity of PPARA protein] which results in decreased expression of DPP7 mRNA (PMID 19710929)
- [the compound binds to and results in increased activity of PPARA protein] which results in decreased expression of DPYD mRNA (PMID 19710929)
- [the compound binds to and results in increased activity of PPARA protein] which results in increased expression of DPYS mRNA (PMID 19710929)
- [the compound co-treated with PPARA] results in increased expression of DRC7 mRNA (PMID 20813756)
- PPARA protein promotes the reaction [the compound results in decreased expression of DRD1 mRNA] (PMID 17950772)
- [the compound binds to and results in increased activity of PPARA protein] which results in decreased expression of DSC2 mRNA (PMID 19710929)
- [the compound co-treated with PPARA] results in increased expression of DSCC1 mRNA (PMID 20813756)
- [the compound co-treated with PPARA] results in increased expression of DSN1 mRNA (PMID 20813756)
- [the compound co-treated with PPARA] results in increased expression of DTL mRNA (PMID 20813756)
- PPARA protein affects the reaction [the compound results in increased expression of DTL mRNA] (PMID 21318169)
- [the compound binds to and results in increased activity of PPARA protein] which results in increased expression of DUS4L mRNA (PMID 19710929)
- [the compound binds to and results in increased activity of PPARA protein] which results in decreased expression of DUSP16 mRNA (PMID 19710929)
- [the compound binds to and results in increased activity of PPARA protein] which results in increased expression of DUSP5 mRNA (PMID 19710929)
- PPARA protein promotes the reaction [the compound results in decreased expression of DUSP6 mRNA] (PMID 19850644)
- [the compound binds to and results in increased activity of PPARA protein] which results in decreased expression of DXO mRNA (PMID 19710929)
- [the compound co-treated with PPARA] results in decreased expression of DYNC2H1 mRNA (PMID 20813756)
- [the compound binds to and results in increased activity of PPARA protein] which results in increased expression of DYRK2 mRNA (PMID 19710929)
- NCF1 protein promotes the reaction [the compound results in decreased expression of DYSF mRNA] (PMID 17950772)
- PPARA protein inhibits the reaction [the compound results in decreased expression of DYSF mRNA] (PMID 17950772)
- PPARA protein affects the reaction [the compound results in decreased expression of DZIP3 mRNA] (PMID 21318169)
- [the compound co-treated with PPARA] results in increased expression of EBF1 mRNA (PMID 20813756)
- [the compound binds to and results in increased activity of PPARA protein] which results in decreased expression of ECEL1 mRNA (PMID 19710929)
- PPARA protein promotes the reaction [the compound results in increased expression of ECH1 mRNA] (PMID 17950772, 18467677, 20059764)
- [the compound binds to and results in increased activity of PPARA protein] which results in increased expression of ECI1 mRNA (PMID 19710929)
- PPARA protein affects the reaction [the compound results in increased expression of ECI1 mRNA] (PMID 15777286)
- PPARA protein promotes the reaction [the compound results in increased expression of ECI1 mRNA] (PMID 18467677, 20059764)
- [the compound binds to and results in increased activity of PPARA protein] which results in increased expression of ECI2 mRNA (PMID 19710929)
- PPARA protein promotes the reaction [the compound results in increased expression of ECI2 mRNA] (PMID 18467677)
- [the compound co-treated with PPARA] results in increased expression of ECT2 mRNA (PMID 20813756)
- PPARA protein promotes the reaction [the compound results in increased expression of ECT2 mRNA] (PMID 17950772)
- [the compound binds to and results in increased activity of PPARA protein] which results in decreased expression of EDC3 mRNA (PMID 19710929)
- [the compound binds to and results in increased activity of PPARA protein] which results in increased expression of EEPD1 mRNA (PMID 19710929)
- [the compound binds to and results in increased activity of PPARA protein] which results in decreased expression of EFHC1 mRNA (PMID 19710929)
- [the compound binds to and results in increased activity of PPARA protein] which results in decreased expression of EFHD2 mRNA (PMID 19710929)
- [the compound binds to and results in increased activity of PPARA protein] which results in increased expression of EGF mRNA (PMID 19710929)
- [the compound binds to and results in increased activity of PPARA protein] which results in decreased expression of EGFR mRNA (PMID 19710929)
- [the compound co-treated with PPARA] results in decreased expression of EGFR mRNA (PMID 20813756)
- PPARA protein promotes the reaction [the compound results in decreased expression of EGFR mRNA] (PMID 20059764)
- [the compound binds to and results in increased activity of PPARA protein] which results in decreased expression of EGR1 mRNA (PMID 19710929)
- the compound inhibits the reaction [1-Naphthylisothiocyanate results in increased expression of EGR1 mRNA] (PMID 27853831)
- PPARA protein affects the reaction [the compound inhibits the reaction [1-Naphthylisothiocyanate results in increased expression of EGR1 mRNA]] (PMID 27853831)
- NCF1 protein promotes the reaction [the compound results in decreased expression of EGR3 mRNA] (PMID 17950772)
- [the compound binds to and results in increased activity of PPARA protein] which results in decreased expression of EHBP1 mRNA (PMID 19710929)
- Androstenols inhibits the reaction [the compound results in increased expression of EHHADH mRNA] (PMID 17962186)
- [the compound binds to and results in increased activity of PPARA protein] which results in increased expression of EHHADH mRNA (PMID 19710929)
- PPARA affects the reaction [the compound results in increased expression of EHHADH mRNA] (PMID 17962186)
- PPARA protein affects the reaction [the compound results in increased expression of EHHADH mRNA] (PMID 15777286, 8700121)
- PPARA protein promotes the reaction [the compound results in increased expression of EHHADH mRNA] (PMID 18467677, 20059764)
- [the compound binds to and results in increased activity of PPARA protein] which results in decreased expression of EIF1A mRNA (PMID 19710929)
- PPARA protein affects the reaction [the compound results in increased expression of EIF2AK1 mRNA] (PMID 21318169)
- [the compound binds to and results in increased activity of PPARA protein] which results in increased expression of EIF2AK3 mRNA (PMID 19710929)
- [the compound binds to and results in increased activity of PPARA protein] which results in increased expression of EIF2S1 mRNA (PMID 19710929)
- PPARA protein promotes the reaction [the compound results in decreased expression of ELF1 mRNA] (PMID 17950772)
- [the compound binds to and results in increased activity of PPARA protein] which results in decreased expression of ELF3 mRNA (PMID 19710929)
- [the compound binds to and results in increased activity of PPARA protein] which results in increased expression of ELMOD3 mRNA (PMID 19710929)
- PPARA protein affects the reaction [the compound results in increased expression of ELOVL5 mRNA] (PMID 16790840)
- PPARA protein affects the reaction [the compound results in increased expression of ELOVL6 mRNA] (PMID 16790840)
- PPARA protein promotes the reaction [the compound results in increased expression of ELOVL6 mRNA] (PMID 18467677)
- [the compound co-treated with PPARA] results in increased expression of ELOVL7 mRNA (PMID 20813756)
- [the compound binds to and results in increased activity of PPARA protein] which results in decreased expression of ELP6 mRNA (PMID 19710929)
- [the compound binds to and results in increased activity of PPARA protein] which results in decreased expression of EME1 mRNA (PMID 19710929)
- [the compound binds to and results in increased activity of PPARA protein] which results in increased expression of EML3 mRNA (PMID 19710929)
- [the compound binds to and results in increased activity of PPARA protein] which results in increased expression of ENC1 mRNA (PMID 19710929)
- PPARA protein affects the reaction [the compound results in increased expression of ENC1 mRNA] (PMID 21318169)
- [the compound binds to and results in increased activity of PPARA protein] which results in decreased expression of ENGASE mRNA (PMID 19710929)
- [the compound binds to and results in increased activity of PPARA protein] which results in decreased expression of ENO2 mRNA (PMID 19710929)
- [the compound co-treated with PPARA] results in increased expression of ENOX1 mRNA (PMID 20813756)
- [the compound binds to and results in increased activity of PPARA protein] which results in decreased expression of ENPEP mRNA (PMID 19710929)
- [the compound co-treated with PPARA] results in decreased expression of ENPEP mRNA (PMID 20813756)
- PPARA protein promotes the reaction [the compound results in decreased expression of ENPEP mRNA] (PMID 20059764)
- [the compound binds to and results in increased activity of PPARA protein] which results in decreased expression of ENPP3 mRNA (PMID 19710929)
- [the compound binds to and results in increased activity of PPARA protein] which results in increased expression of ENPP4 mRNA (PMID 19710929)
- [the compound binds to and results in increased activity of PPARA protein] which results in increased expression of ENTPD5 mRNA (PMID 19710929)
- PPARA protein promotes the reaction [the compound results in decreased expression of ENTPD5 mRNA] (PMID 19850644)
- PPARA protein promotes the reaction [the compound results in increased expression of ENTPD5 mRNA] (PMID 20059764)
- [the compound binds to and results in increased activity of PPARA protein] which results in decreased expression of ENTPD7 mRNA (PMID 19710929)
- the compound promotes the reaction [PPARA protein binds to EP300 protein] (PMID 20123618)
- [the compound co-treated with PPARA] results in increased expression of EPB41L4A mRNA (PMID 20813756)
- [the compound binds to and results in increased activity of PPARA protein] which results in decreased expression of EPHA1 mRNA (PMID 19710929)
- PPARA protein promotes the reaction [the compound results in increased expression of EPHA2 mRNA] (PMID 20059764)
- PPARA protein affects the reaction [the compound results in increased expression of EPHX1 mRNA] (PMID 16221962)
- [the compound binds to and results in increased activity of PPARA protein] which results in increased expression of EPHX2 mRNA (PMID 19710929)
- PPARA protein promotes the reaction [the compound results in increased expression of EPHX2 mRNA] (PMID 18467677, 20059764)
- NCF1 protein promotes the reaction [the compound results in decreased expression of EPO mRNA] (PMID 17950772)
- [the compound co-treated with PPARA] results in increased expression of EPS8 mRNA (PMID 20813756)
- [the compound binds to and results in increased activity of PPARA protein] which results in increased expression of ERC2 mRNA (PMID 19710929)
- NCF1 protein promotes the reaction [the compound results in decreased expression of ERCC5 mRNA] (PMID 17950772)
- PPARA protein promotes the reaction [the compound results in decreased expression of ERCC5 mRNA] (PMID 17950772)
- [the compound co-treated with PPARA] results in increased expression of ERCC6L mRNA (PMID 20813756)
- [the compound binds to and results in increased activity of PPARA protein] which results in increased expression of ERMP1 mRNA (PMID 19710929)
- [the compound binds to and results in increased activity of PPARA protein] which results in decreased expression of ERO1B mRNA (PMID 19710929)
- PPARA protein affects the reaction [the compound results in decreased expression of ERP44 mRNA] (PMID 21318169)
- [the compound binds to and results in increased activity of PPARA protein] which results in decreased expression of ESR1 mRNA (PMID 19710929)
- [the compound co-treated with PPARA] results in decreased expression of ESR1 mRNA (PMID 20813756)
- [the compound binds to and results in increased activity of PPARA protein] which results in increased expression of ETFB mRNA (PMID 19710929)
- [the compound binds to and results in increased activity of PPARA protein] which results in increased expression of ETS2 mRNA (PMID 19710929)
- [the compound binds to and results in increased activity of PPARA protein] which results in increased expression of ETV6 mRNA (PMID 19710929)
- [the compound binds to and results in increased activity of PPARA protein] which results in increased expression of EXOSC2 mRNA (PMID 19710929)
- [the compound binds to and results in increased activity of PPARA protein] which results in decreased expression of EXTL2 mRNA (PMID 19710929)
- [the compound binds to and results in increased activity of PPARA protein] which results in increased expression of EYA1 mRNA (PMID 19710929)
- [the compound binds to and results in increased activity of PPARA protein] which results in decreased expression of F11 mRNA (PMID 19710929)
- [the compound co-treated with PPARA] results in decreased expression of F11 mRNA (PMID 20813756)
- PPARA protein promotes the reaction [the compound results in decreased expression of F11 mRNA] (PMID 17950772, 18467677)
- [the compound co-treated with PPARA] results in decreased expression of F2 mRNA (PMID 20813756)
- PPARA protein promotes the reaction [the compound results in decreased expression of F2R mRNA] (PMID 17950772)
- NCF1 protein promotes the reaction [the compound results in decreased expression of F2RL2 mRNA] (PMID 17950772)
- PPARA protein promotes the reaction [the compound results in decreased expression of F2RL2 mRNA] (PMID 17950772)
- [the compound binds to and results in increased activity of PPARA protein] which results in decreased expression of F5 mRNA (PMID 19710929)
- PPARA protein promotes the reaction [the compound results in decreased expression of F5 mRNA] (PMID 18467677)
- [the compound co-treated with PPARA] results in decreased expression of F7 mRNA (PMID 20813756)
- PPARA protein promotes the reaction [the compound results in decreased expression of F7 mRNA] (PMID 18467677, 20059764)
- [the compound co-treated with PPARA] results in increased expression of FA2H mRNA (PMID 20813756)
- [the compound binds to and results in increased activity of PPARA protein] which results in increased expression of FABP1 mRNA (PMID 19710929)
- PPARA protein affects the reaction [the compound results in increased expression of FABP1 mRNA] (PMID 16221962, 8700121)
- [the compound binds to and results in increased activity of PPARA protein] which results in increased expression of FABP2 mRNA (PMID 19710929)
- PPARA protein promotes the reaction [the compound results in increased expression of FABP2 mRNA] (PMID 18467677, 20059764)
- [the compound co-treated with PPARA] results in increased expression of FABP3 mRNA (PMID 20813756)
- PPARA protein affects the reaction [the compound results in increased expression of FABP3 mRNA] (PMID 15833283)
- PPARA protein promotes the reaction [the compound results in increased expression of FABP3 mRNA] (PMID 17950772, 20059764)
- [the compound co-treated with PPARA] results in increased expression of FABP4 mRNA (PMID 20813756)
- PPARA protein promotes the reaction [the compound results in increased expression of FABP4 mRNA] (PMID 18467677, 20059764)
- PPARA protein promotes the reaction [the compound results in increased expression of FADS1 mRNA] (PMID 17950772)
- [the compound co-treated with PPARA] results in decreased expression of FADS3 mRNA (PMID 20813756)
- [the compound binds to and results in increased activity of PPARA protein] which results in decreased expression of FAHD1 mRNA (PMID 19710929)
- [the compound binds to and results in increased activity of PPARA protein] which results in increased expression of FAHD1 mRNA (PMID 19710929)
- [the compound binds to and results in increased activity of PPARA protein] which results in increased expression of FAHD2A mRNA (PMID 19710929)
- [the compound co-treated with PPARA] results in increased expression of FAM110C mRNA (PMID 20813756)
- [the compound binds to and results in increased activity of PPARA protein] which results in decreased expression of FAM114A1 mRNA (PMID 19710929)
- [the compound binds to and results in increased activity of PPARA protein] which results in decreased expression of FAM117A mRNA (PMID 19710929)
- [the compound binds to and results in increased activity of PPARA protein] which results in increased expression of FAM171A1 mRNA (PMID 19710929)
- [the compound binds to and results in increased activity of PPARA protein] which results in increased expression of FAM181A mRNA (PMID 19710929)
- [the compound co-treated with PPARA] results in decreased expression of FAM25C mRNA (PMID 20813756)
- [the compound co-treated with PPARA] results in decreased expression of FAM47E mRNA (PMID 20813756)
- [the compound binds to and results in increased activity of PPARA protein] which results in increased expression of FAM53A mRNA (PMID 19710929)
- NCF1 protein promotes the reaction [the compound results in decreased expression of FANCA mRNA] (PMID 17950772)
- [the compound co-treated with PPARA] results in increased expression of FANCA mRNA (PMID 20813756)
- PPARA protein promotes the reaction [the compound results in decreased expression of FANCA mRNA] (PMID 17950772)
- PPARA protein promotes the reaction [the compound results in increased expression of FANCL mRNA] (PMID 17950772)
- [the compound binds to and results in increased activity of PPARA protein] which results in decreased expression of FAR1 mRNA (PMID 19710929)
- [the compound binds to and results in increased activity of PPARA protein] which results in increased expression of FAS mRNA (PMID 19710929)
- the compound inhibits the reaction [[Methionine deficiency co-treated with Choline deficiency] results in increased expression of FAS mRNA] (PMID 19593819)
- PPARA protein promotes the reaction [the compound results in increased expression of FAS mRNA] (PMID 20059764)
- Ethanol inhibits the reaction [the compound results in decreased expression of FASN mRNA] (PMID 18620774)
- PPARA protein affects the reaction [the compound results in increased expression of FASN mRNA] (PMID 15777286)
- PPARA protein promotes the reaction [the compound results in increased expression of FASN mRNA] (PMID 20059764)
- [the compound co-treated with PPARA] results in decreased expression of FBP1 mRNA (PMID 20813756)
- [the compound binds to and results in increased activity of PPARA protein] which results in increased expression of FBP2 mRNA (PMID 19710929)
- [the compound co-treated with PPARA] results in increased expression of FBP2 mRNA (PMID 20813756)
- PPARA protein promotes the reaction [the compound results in increased expression of FBP2 mRNA] (PMID 17950772, 20059764)
- PPARA protein affects the reaction [the compound results in decreased expression of FBXL15 mRNA] (PMID 21318169)
- [the compound binds to and results in increased activity of PPARA protein] which results in increased expression of FBXO21 mRNA (PMID 19710929)
- PPARA protein affects the reaction [the compound results in increased expression of FBXO21 mRNA] (PMID 21318169)
- PPARA protein affects the reaction [the compound results in decreased expression of FBXO22 mRNA] (PMID 21318169)
- PPARA protein affects the reaction [the compound results in increased expression of FBXO24 mRNA] (PMID 21318169)
- PPARA protein affects the reaction [the compound results in increased expression of FBXO30 mRNA] (PMID 21318169)
- PPARA protein affects the reaction [the compound results in decreased expression of FBXO33 mRNA] (PMID 21318169)
- [the compound binds to and results in increased activity of PPARA protein] which results in increased expression of FBXO39 mRNA (PMID 19710929)
- [the compound binds to and results in increased activity of PPARA protein] which results in decreased expression of FBXO4 mRNA (PMID 19710929)
- PPARA protein affects the reaction [the compound results in increased expression of FBXO4 mRNA] (PMID 21318169)
- PPARA protein affects the reaction [the compound results in decreased expression of FBXO42 mRNA] (PMID 21318169)
- [the compound binds to and results in increased activity of PPARA protein] which results in decreased expression of FBXO5 mRNA (PMID 19710929)
- [the compound binds to and results in increased activity of PPARA protein] which results in decreased expression of FBXO6 mRNA (PMID 19710929)
- PPARA protein affects the reaction [the compound results in decreased expression of FBXO6 mRNA] (PMID 21318169)
- [the compound binds to and results in increased activity of PPARA protein] which results in decreased expression of FBXO8 mRNA (PMID 19710929)
- PPARA protein promotes the reaction [the compound results in decreased expression of FCGR2B mRNA] (PMID 20059764)
- [the compound binds to and results in increased activity of PPARA protein] which results in increased expression of FCGRT mRNA (PMID 19710929)
- [the compound binds to and results in increased activity of PPARA protein] which results in decreased expression of FDFT1 mRNA (PMID 19710929)
- PPARA protein affects the reaction [the compound results in increased expression of FDFT1 mRNA] (PMID 15777286)
- PPARA protein promotes the reaction [the compound results in increased expression of FDFT1 mRNA] (PMID 18467677, 20059764)
- PPARA protein promotes the reaction [the compound results in increased expression of FDPS mRNA] (PMID 18467677)
- [PPARA protein affects the susceptibility to the compound] which affects the expression of FEM1C mRNA (PMID 21318169)
- [the compound binds to and results in increased activity of PPARA protein] which results in decreased expression of FERD3L mRNA (PMID 19710929)
- [the compound binds to and results in increased activity of PPARA protein] which results in decreased expression of FES mRNA (PMID 19710929)
- [the compound co-treated with PPARA] results in decreased expression of FETUB mRNA (PMID 20813756)
- [the compound co-treated with PPARA] results in decreased expression of FGA mRNA (PMID 20813756)
- [the compound binds to and results in increased activity of PPARA protein] which results in decreased expression of FGB mRNA (PMID 19710929)
- [the compound co-treated with PPARA] results in decreased expression of FGB mRNA (PMID 20813756)
- [the compound binds to and results in increased activity of PPARA protein] which results in increased expression of FGF1 mRNA (PMID 19710929)
- [the compound co-treated with PPARA] results in decreased expression of FGF16 mRNA (PMID 20813756)
- [the compound results in increased activity of PPARA protein] which results in increased expression of FGF21 mRNA (PMID 20032461)
- NCF1 protein promotes the reaction [the compound results in decreased expression of FGF6 mRNA] (PMID 17950772)

Compound: pirinixic acid (MeSH C006253)
